Choline (part 26 of 28)
Mus musculus, Comparative Toxicogenomics Database, MeSH D002794

- [Methionine deficiency co-treated with Choline deficiency co-treated with Folic Acid deficiency] results in increased methylation of and results in decreased expression of TSSK5 (PMID 20938992)
- [Methionine deficiency co-treated with Choline deficiency co-treated with Folic Acid deficiency] results in increased methylation of TSSK5 gene (PMID 20938992)
- [Methionine deficiency co-treated with Choline deficiency co-treated with Folic Acid deficiency] results in increased methylation of TSSK6 gene (PMID 20938992)
- [Methionine deficiency co-treated with Choline deficiency co-treated with Folic Acid deficiency] results in increased expression of TTC12 mRNA (PMID 20938992)
- [Methionine deficiency co-treated with Choline deficiency co-treated with Folic Acid deficiency] results in increased methylation of TTC21A gene (PMID 20938992)
- [Methionine deficiency co-treated with Choline deficiency co-treated with Folic Acid deficiency] results in decreased methylation of TTC21B gene (PMID 20938992)
- [Methionine deficiency co-treated with Choline deficiency co-treated with Folic Acid deficiency] results in increased methylation of TTC22 gene (PMID 20938992)
- [Methionine deficiency co-treated with Choline deficiency co-treated with Folic Acid deficiency] results in decreased methylation of TTC34 gene (PMID 20938992)
- [Methionine deficiency co-treated with Choline deficiency co-treated with Folic Acid deficiency] results in increased expression of TTF2 mRNA (PMID 20938992)
- [Methionine deficiency co-treated with Choline deficiency co-treated with Folic Acid deficiency] results in decreased methylation of TTK gene (PMID 20938992)
- [Methionine deficiency co-treated with Choline deficiency co-treated with Folic Acid deficiency] results in increased expression of TTLL3 mRNA (PMID 20938992)
- [Methionine deficiency co-treated with Choline deficiency co-treated with Folic Acid deficiency] results in increased expression of TUBA1A mRNA (PMID 20938992)
- [Methionine deficiency co-treated with Choline deficiency co-treated with Folic Acid deficiency] results in increased expression of TUBA3A mRNA (PMID 20938992)
- [Methionine deficiency co-treated with Choline deficiency co-treated with Folic Acid deficiency] results in decreased methylation of TUBA4A gene (PMID 20938992)
- [Methionine deficiency co-treated with Choline deficiency co-treated with Folic Acid deficiency] results in increased expression of TUBA8 mRNA (PMID 20938992)
- [Methionine deficiency co-treated with Choline deficiency co-treated with Folic Acid deficiency] results in increased expression of TUBB2A mRNA (PMID 20938992)
- [Methionine deficiency co-treated with Choline deficiency co-treated with Folic Acid deficiency] results in increased expression of TUBB6 mRNA (PMID 20938992)
- [Methionine deficiency co-treated with Choline deficiency co-treated with Folic Acid deficiency] results in increased expression of TUBG2 mRNA (PMID 20938992)
- [Methionine deficiency co-treated with Choline deficiency co-treated with Folic Acid deficiency] results in decreased methylation of TUBGCP3 gene (PMID 20938992)
- [Methionine deficiency co-treated with Choline deficiency co-treated with Folic Acid deficiency] results in increased methylation of TUBGCP5 gene (PMID 20938992)
- [Methionine deficiency co-treated with Choline deficiency co-treated with Folic Acid deficiency] results in decreased methylation of TULP1 gene (PMID 20938992)
- [Methionine deficiency co-treated with Choline deficiency co-treated with Folic Acid deficiency] results in decreased methylation of TUSC3 gene (PMID 20938992)
- [Methionine deficiency co-treated with Choline deficiency co-treated with Folic Acid deficiency] results in decreased methylation of TUT4 gene (PMID 20938992)
- [Methionine deficiency co-treated with Choline deficiency co-treated with Folic Acid deficiency] results in decreased methylation of TWF1 gene (PMID 20938992)
- [Methionine deficiency co-treated with Choline deficiency co-treated with Folic Acid deficiency] results in increased expression of TWF2 mRNA (PMID 20938992)
- [Methionine deficiency co-treated with Choline deficiency co-treated with Folic Acid deficiency] results in decreased methylation of TWIST1 gene (PMID 20938992)
- [Methionine deficiency co-treated with Choline deficiency co-treated with Folic Acid deficiency] results in increased methylation of TWIST2 gene (PMID 20938992)
- [Methionine deficiency co-treated with Choline deficiency co-treated with Folic Acid deficiency] results in increased methylation of and results in decreased expression of TXNDC9 (PMID 20938992)
- [Methionine deficiency co-treated with Choline deficiency co-treated with Folic Acid deficiency] results in increased methylation of TXNDC9 gene (PMID 20938992)
- [Methionine deficiency co-treated with Choline deficiency co-treated with Folic Acid deficiency] results in decreased methylation of TXNL1 gene (PMID 20938992)
- [Methionine deficiency co-treated with Choline deficiency co-treated with Folic Acid deficiency] results in decreased methylation of TXNRD3 gene (PMID 20938992)
- [Methionine deficiency co-treated with Choline deficiency co-treated with Folic Acid deficiency] results in increased expression of TYROBP mRNA (PMID 20938992)
- [Methionine deficiency co-treated with Choline deficiency co-treated with Folic Acid deficiency] results in increased methylation of U2AF2 gene (PMID 20938992)
- [Methionine deficiency co-treated with Choline deficiency co-treated with Folic Acid deficiency] results in increased expression of UAP1L1 mRNA (PMID 20938992)
- [Methionine deficiency co-treated with Choline deficiency co-treated with Folic Acid deficiency] results in increased methylation of UBA2 gene (PMID 20938992)
- [Methionine deficiency co-treated with Choline deficiency co-treated with Folic Acid deficiency] results in increased expression of UBD mRNA (PMID 20938992)
- [Methionine deficiency co-treated with Choline deficiency co-treated with Folic Acid deficiency] results in increased methylation of UBE2A gene (PMID 20938992)
- [Methionine deficiency co-treated with Choline deficiency co-treated with Folic Acid deficiency] results in decreased methylation of UBE2B gene (PMID 20938992)
- [Methionine deficiency co-treated with Choline deficiency co-treated with Folic Acid deficiency] results in increased expression of UBE2C mRNA (PMID 20938992)
- [Methionine deficiency co-treated with Choline deficiency co-treated with Folic Acid deficiency] results in decreased methylation of UBE2E2 gene (PMID 20938992)
- [Methionine deficiency co-treated with Choline deficiency co-treated with Folic Acid deficiency] results in decreased methylation of UBE2G1 gene (PMID 20938992)
- [Methionine deficiency co-treated with Choline deficiency co-treated with Folic Acid deficiency] results in decreased expression of UBE2H mRNA (PMID 20938992)
- [Methionine deficiency co-treated with Choline deficiency co-treated with Folic Acid deficiency] results in decreased methylation of UBE2Q1 gene (PMID 20938992)
- [Methionine deficiency co-treated with Choline deficiency co-treated with Folic Acid deficiency] results in decreased methylation of UBE2S gene (PMID 20938992)
- [Methionine deficiency co-treated with Choline deficiency co-treated with Folic Acid deficiency] results in increased expression of UBE2T mRNA (PMID 20938992)
- [Methionine deficiency co-treated with Choline deficiency co-treated with Folic Acid deficiency] results in decreased methylation of UBE4B gene (PMID 20938992)
- [Methionine deficiency co-treated with Choline deficiency co-treated with Folic Acid deficiency] results in decreased methylation of UBFD1 gene (PMID 20938992)
- [Methionine deficiency co-treated with Choline deficiency co-treated with Folic Acid deficiency] results in decreased methylation of UBOX5 gene (PMID 20938992)
- [Methionine deficiency co-treated with Choline deficiency co-treated with Folic Acid deficiency] results in decreased methylation of UBR1 gene (PMID 20938992)
- [Methionine deficiency co-treated with Choline deficiency co-treated with Folic Acid deficiency] results in decreased methylation of UBR2 gene (PMID 20938992)
- [Methionine deficiency co-treated with Choline deficiency co-treated with Folic Acid deficiency] results in increased expression of UCHL1 mRNA (PMID 20938992)
- [Methionine deficiency co-treated with Choline deficiency co-treated with Folic Acid deficiency] results in increased expression of UCP2 mRNA (PMID 20938992)
- [Methionine deficiency co-treated with Choline deficiency co-treated with Folic Acid deficiency] results in increased methylation of UGGT2 gene (PMID 20938992)
- [Methionine deficiency co-treated with Choline deficiency co-treated with Folic Acid deficiency] results in decreased expression of UGT1A6B mRNA (PMID 20938992)
- [Methionine deficiency co-treated with Choline deficiency co-treated with Folic Acid deficiency] results in increased expression of UHRF1 mRNA (PMID 20938992)
- [Methionine deficiency co-treated with Choline deficiency co-treated with Folic Acid deficiency] results in increased methylation of UHRF1 gene (PMID 20938992)
- [Methionine co-treated with Choline co-treated with Folic Acid co-treated with Betaine co-treated with Vitamin B 12 co-treated with Zinc] results in decreased expression of ULK1 mRNA (PMID 33549593)
- [Methionine deficiency co-treated with Choline deficiency co-treated with Folic Acid deficiency] results in increased expression of UNC13A mRNA (PMID 20938992)
- [Methionine deficiency co-treated with Choline deficiency co-treated with Folic Acid deficiency] results in increased expression of UNC13B mRNA (PMID 20938992)
- [Methionine deficiency co-treated with Choline deficiency co-treated with Folic Acid deficiency] results in increased expression of UNC5B mRNA (PMID 20938992)
- [Methionine deficiency co-treated with Choline deficiency co-treated with Folic Acid deficiency] results in decreased methylation of UNCX gene (PMID 20938992)
- [Methionine deficiency co-treated with Choline deficiency co-treated with Folic Acid deficiency] results in increased expression of UNG mRNA (PMID 22872676)
- [Methionine deficiency co-treated with Choline deficiency co-treated with Folic Acid deficiency] results in decreased methylation of UPF1 gene (PMID 20938992)
- [Methionine deficiency co-treated with Choline deficiency co-treated with Folic Acid deficiency] results in decreased methylation of UQCRFS1 gene (PMID 20938992)
- [Methionine deficiency co-treated with Choline deficiency co-treated with Folic Acid deficiency] results in decreased methylation of USF2 gene (PMID 20938992)
- [Methionine deficiency co-treated with Choline deficiency co-treated with Folic Acid deficiency] results in increased methylation of USP10 gene (PMID 20938992)
- [Methionine deficiency co-treated with Choline deficiency co-treated with Folic Acid deficiency] results in decreased expression of USP15 mRNA (PMID 20938992)
- [Methionine co-treated with Choline co-treated with Folic Acid co-treated with Betaine co-treated with Vitamin B 12 co-treated with Zinc] results in increased expression of USP2 mRNA (PMID 33549593)
- [Methionine deficiency co-treated with Choline deficiency co-treated with Folic Acid deficiency] results in decreased expression of USP2 mRNA (PMID 20938992)
- [Methionine deficiency co-treated with Choline deficiency co-treated with Folic Acid deficiency] results in increased methylation of USP21 gene (PMID 20938992)
- [Methionine deficiency co-treated with Choline deficiency co-treated with Folic Acid deficiency] results in increased methylation of USP3 gene (PMID 20938992)
- [Methionine deficiency co-treated with Choline deficiency co-treated with Folic Acid deficiency] results in decreased methylation of USP38 gene (PMID 20938992)
- [Methionine deficiency co-treated with Choline deficiency co-treated with Folic Acid deficiency] results in decreased methylation of USP43 gene (PMID 20938992)
- [Methionine deficiency co-treated with Choline deficiency co-treated with Folic Acid deficiency] results in decreased expression of USP45 mRNA (PMID 20938992)
- [Methionine deficiency co-treated with Choline deficiency co-treated with Folic Acid deficiency] results in decreased methylation of USP53 gene (PMID 20938992)
- [Methionine deficiency co-treated with Choline deficiency co-treated with Folic Acid deficiency] results in decreased methylation of USP8 gene (PMID 20938992)
- [Methionine deficiency co-treated with Choline deficiency co-treated with Folic Acid deficiency] results in decreased methylation of USPL1 gene (PMID 20938992)
- [Methionine deficiency co-treated with Choline deficiency co-treated with Folic Acid deficiency] results in increased methylation of UTF1 gene (PMID 20938992)
- [Methionine deficiency co-treated with Choline deficiency co-treated with Folic Acid deficiency] results in decreased methylation of UTP15 gene (PMID 20938992)
- [Methionine deficiency co-treated with Choline deficiency co-treated with Folic Acid deficiency] results in increased expression of UTS2B mRNA (PMID 20938992)
- [Methionine deficiency co-treated with Choline deficiency co-treated with Folic Acid deficiency] results in decreased methylation of VAMP1 gene (PMID 20938992)
- [Methionine deficiency co-treated with Choline deficiency co-treated with Folic Acid deficiency] results in decreased methylation of VASP gene (PMID 20938992)
- [Methionine deficiency co-treated with Choline deficiency co-treated with Folic Acid deficiency] results in increased expression of VAT1 mRNA (PMID 20938992)
- [Methionine deficiency co-treated with Choline deficiency co-treated with Folic Acid deficiency] results in decreased methylation of VAV2 gene (PMID 20938992)
- [Methionine deficiency co-treated with Choline deficiency co-treated with Folic Acid deficiency] results in increased methylation of VAX1 gene (PMID 20938992)
- [Methionine deficiency co-treated with Choline deficiency co-treated with Folic Acid deficiency] results in decreased methylation of VAX2 gene (PMID 20938992)
- 5-(3-methoxy-5-(4-methoxystyryl)phenoxy)-2,2-dimethylpentanoic acid analog inhibits the reaction [[Methionine deficiency co-treated with Choline deficiency] results in increased expression of VCAM1 mRNA] (PMID 30745416)
- 5-(3-methoxy-5-(4-methoxystyryl)phenoxy)-2,2-dimethylpentanoic acid analog inhibits the reaction [[Methionine deficiency co-treated with Choline deficiency] results in increased expression of VCAM1 protein] (PMID 30745416)
- alisol B 23-acetate inhibits the reaction [[Methionine deficiency co-treated with Choline deficiency] results in increased expression of VCAM1 mRNA] (PMID 27773935)
- Chenodeoxycholic Acid inhibits the reaction [[Methionine deficiency co-treated with Choline deficiency] results in increased expression of VCAM1 mRNA] (PMID 27773935)
- [Methionine deficiency co-treated with Choline deficiency co-treated with Folic Acid deficiency] results in increased expression of VCAM1 mRNA (PMID 20938992)
- [Methionine deficiency co-treated with Choline deficiency] results in increased expression of VCAM1 mRNA (PMID 27773935, 30745416)
- [Methionine deficiency co-treated with Choline deficiency] results in increased expression of VCAM1 protein (PMID 30745416)
- [Methionine deficiency co-treated with Choline deficiency co-treated with Folic Acid deficiency] results in decreased methylation of VDAC1 gene (PMID 20938992)
- [Methionine deficiency co-treated with Choline deficiency co-treated with Folic Acid deficiency] results in increased methylation of and results in decreased expression of VEGFA (PMID 20938992)
- [Methionine deficiency co-treated with Choline deficiency co-treated with Folic Acid deficiency] results in increased methylation of VEGFA gene (PMID 20938992)
- [Methionine deficiency co-treated with Choline deficiency co-treated with Folic Acid deficiency] results in decreased methylation of VEZF1 gene (PMID 20938992)
- [Methionine deficiency co-treated with Choline deficiency co-treated with Folic Acid deficiency] results in decreased methylation of VGF gene (PMID 20938992)
- [Methionine deficiency co-treated with Choline deficiency co-treated with Folic Acid deficiency] results in increased expression of VIL1 mRNA (PMID 20938992)
- [Methionine deficiency co-treated with Choline deficiency co-treated with Folic Acid deficiency] results in increased expression of VILL mRNA (PMID 20938992)
- [Dietary Fats co-treated with Choline deficiency] results in increased expression of VIM mRNA (PMID 29246445)
- [Methionine deficiency co-treated with Choline deficiency co-treated with Folic Acid deficiency] results in increased expression of VIM mRNA (PMID 20938992)
- [Methionine deficiency co-treated with Choline deficiency co-treated with Folic Acid deficiency] results in decreased methylation of VKORC1 gene (PMID 20938992)
- [Choline deficiency co-treated with Folic Acid deficiency co-treated with Methionine deficiency] results in increased expression of VLDLR mRNA (PMID 29127188)
- [Methionine deficiency co-treated with Choline deficiency co-treated with Folic Acid deficiency] results in increased expression of VLDLR mRNA (PMID 20938992)
- [Methionine deficiency co-treated with Choline deficiency co-treated with Folic Acid deficiency] results in increased expression of VMN2R1 mRNA (PMID 20938992)
- [Methionine deficiency co-treated with Choline deficiency co-treated with Folic Acid deficiency] results in decreased methylation of VMP1 gene (PMID 20938992)
- [Dietary Fats co-treated with Choline deficiency] results in increased expression of VNN1 mRNA (PMID 29246445)
- [Methionine co-treated with Choline co-treated with Folic Acid co-treated with Betaine co-treated with Vitamin B 12 co-treated with Zinc] results in decreased expression of VNN1 mRNA (PMID 33549593)
- [Methionine deficiency co-treated with Choline deficiency co-treated with Folic Acid deficiency] results in decreased methylation of VPS13A gene (PMID 20938992)
- [Methionine deficiency co-treated with Choline deficiency co-treated with Folic Acid deficiency] results in decreased methylation of VPS24 gene (PMID 20938992)
- [Methionine deficiency co-treated with Choline deficiency co-treated with Folic Acid deficiency] results in decreased methylation of VPS26A gene (PMID 20938992)
- [Methionine deficiency co-treated with Choline deficiency co-treated with Folic Acid deficiency] results in decreased methylation of VPS29 gene (PMID 20938992)
- [Methionine deficiency co-treated with Choline deficiency co-treated with Folic Acid deficiency] results in increased methylation of VPS33A gene (PMID 20938992)
- [Methionine deficiency co-treated with Choline deficiency co-treated with Folic Acid deficiency] results in increased expression of VPS37D mRNA (PMID 20938992)
- [Methionine deficiency co-treated with Choline deficiency co-treated with Folic Acid deficiency] results in increased methylation of VPS45 gene (PMID 20938992)
- [Methionine deficiency co-treated with Choline deficiency co-treated with Folic Acid deficiency] results in decreased methylation of VPS53 gene (PMID 20938992)
- [Methionine deficiency co-treated with Choline deficiency co-treated with Folic Acid deficiency] results in decreased methylation of VPS8 gene (PMID 20938992)
- [Methionine deficiency co-treated with Choline deficiency co-treated with Folic Acid deficiency] results in increased methylation of VTI1B gene (PMID 20938992)
- [Methionine deficiency co-treated with Choline deficiency co-treated with Folic Acid deficiency] results in increased methylation of and results in decreased expression of VWA1 (PMID 20938992)
- [Methionine deficiency co-treated with Choline deficiency co-treated with Folic Acid deficiency] results in increased methylation of VWA1 gene (PMID 20938992)
- [Methionine deficiency co-treated with Choline deficiency co-treated with Folic Acid deficiency] results in increased expression of WAS mRNA (PMID 20938992)
- [Methionine deficiency co-treated with Choline deficiency co-treated with Folic Acid deficiency] results in increased expression of WDFY1 mRNA (PMID 20938992)
- [Methionine deficiency co-treated with Choline deficiency co-treated with Folic Acid deficiency] results in decreased methylation of WDFY2 gene (PMID 20938992)
- [Methionine deficiency co-treated with Choline deficiency co-treated with Folic Acid deficiency] results in increased expression of WDFY4 mRNA (PMID 20938992)
- [Methionine deficiency co-treated with Choline deficiency co-treated with Folic Acid deficiency] results in decreased methylation of WDR26 gene (PMID 20938992)
- [Methionine deficiency co-treated with Choline deficiency co-treated with Folic Acid deficiency] results in increased expression of WDR31 mRNA (PMID 20938992)
- [Methionine deficiency co-treated with Choline deficiency co-treated with Folic Acid deficiency] results in decreased methylation of WDR32 gene (PMID 20938992)
- [Methionine deficiency co-treated with Choline deficiency co-treated with Folic Acid deficiency] results in decreased expression of WDR45B mRNA (PMID 20938992)
- [Methionine deficiency co-treated with Choline deficiency co-treated with Folic Acid deficiency] results in increased expression of WDR5B mRNA (PMID 20938992)
- [Methionine deficiency co-treated with Choline deficiency co-treated with Folic Acid deficiency] results in increased expression of WDR72 mRNA (PMID 20938992)
- [Methionine deficiency co-treated with Choline deficiency co-treated with Folic Acid deficiency] results in increased methylation of WDR86 gene (PMID 20938992)
- [Methionine deficiency co-treated with Choline deficiency co-treated with Folic Acid deficiency] results in increased expression of WFDC15B mRNA (PMID 20938992)
- [Methionine deficiency co-treated with Choline deficiency co-treated with Folic Acid deficiency] results in increased expression of WFDC18 mRNA (PMID 20938992)
- [Methionine deficiency co-treated with Choline deficiency co-treated with Folic Acid deficiency] results in increased expression of WFIKKN1 mRNA (PMID 20938992)
- [Methionine deficiency co-treated with Choline deficiency co-treated with Folic Acid deficiency] results in decreased methylation of WHAMM gene (PMID 20938992)
- [Methionine deficiency co-treated with Choline deficiency co-treated with Folic Acid deficiency] results in decreased methylation of WHRN gene (PMID 20938992)
- [Methionine deficiency co-treated with Choline deficiency co-treated with Folic Acid deficiency] results in increased expression of WIPF1 mRNA (PMID 20938992)
- [Methionine deficiency co-treated with Choline deficiency co-treated with Folic Acid deficiency] results in decreased methylation of WIPI1 gene (PMID 20938992)
- [Methionine deficiency co-treated with Choline deficiency co-treated with Folic Acid deficiency] results in increased methylation of and results in decreased expression of WIPI2 (PMID 20938992)
- [Methionine deficiency co-treated with Choline deficiency co-treated with Folic Acid deficiency] results in increased methylation of WIPI2 gene (PMID 20938992)
- [Methionine deficiency co-treated with Choline deficiency co-treated with Folic Acid deficiency] results in increased expression of WLS mRNA (PMID 20938992)
- [Methionine deficiency co-treated with Choline deficiency co-treated with Folic Acid deficiency] results in increased methylation of WNK1 gene (PMID 20938992)
- [Methionine deficiency co-treated with Choline deficiency co-treated with Folic Acid deficiency] results in decreased methylation of WNK4 gene (PMID 20938992)
- [Methionine deficiency co-treated with Choline deficiency co-treated with Folic Acid deficiency] results in increased expression of WNT10A mRNA (PMID 20938992)
- [Methionine deficiency co-treated with Choline deficiency co-treated with Folic Acid deficiency] results in increased methylation of WNT2B gene (PMID 20938992)
- [Methionine deficiency co-treated with Choline deficiency co-treated with Folic Acid deficiency] results in increased expression of WNT4 mRNA (PMID 20938992)
- [Methionine deficiency co-treated with Choline deficiency co-treated with Folic Acid deficiency] results in increased methylation of WNT7B gene (PMID 20938992)
- [Methionine deficiency co-treated with Choline deficiency co-treated with Folic Acid deficiency] results in decreased methylation of WSB1 gene (PMID 20938992)
- [Methionine deficiency co-treated with Choline deficiency co-treated with Folic Acid deficiency] results in decreased methylation of WSB2 gene (PMID 20938992)
- [Methionine deficiency co-treated with Choline deficiency co-treated with Folic Acid deficiency] results in decreased expression of WWOX mRNA (PMID 20938992)
- [Methionine deficiency co-treated with Choline deficiency co-treated with Folic Acid deficiency] results in decreased methylation of WWTR1 gene (PMID 20938992)
- [Methionine deficiency co-treated with Choline deficiency co-treated with Folic Acid deficiency] results in increased methylation of XBP1 gene (PMID 20938992)
- [Methionine deficiency co-treated with Choline deficiency co-treated with Folic Acid deficiency] results in increased methylation of XK gene (PMID 20938992)
- [Methionine deficiency co-treated with Choline deficiency co-treated with Folic Acid deficiency] results in increased methylation of XKR5 gene (PMID 20938992)
- [Methionine deficiency co-treated with Choline deficiency co-treated with Folic Acid deficiency] results in increased expression of XLKD1 mRNA (PMID 20938992)
- [Methionine deficiency co-treated with Choline deficiency co-treated with Folic Acid deficiency] results in decreased methylation of XPO7 gene (PMID 20938992)
- [Methionine deficiency co-treated with Choline deficiency co-treated with Folic Acid deficiency] results in decreased methylation of XRN1 gene (PMID 20938992)
- [Methionine deficiency co-treated with Choline deficiency co-treated with Folic Acid deficiency] results in decreased methylation of XRN2 gene (PMID 20938992)
- [Methionine deficiency co-treated with Choline deficiency co-treated with Folic Acid deficiency] results in increased methylation of YAP1 gene (PMID 20938992)
- [Methionine deficiency co-treated with Choline deficiency co-treated with Folic Acid deficiency] results in decreased methylation of YBX2 gene (PMID 20938992)
- [Methionine deficiency co-treated with Choline deficiency co-treated with Folic Acid deficiency] results in increased expression of YIF1A mRNA (PMID 20938992)
- [Methionine deficiency co-treated with Choline deficiency co-treated with Folic Acid deficiency] results in decreased methylation of YIPF5 gene (PMID 20938992)
- [Methionine deficiency co-treated with Choline deficiency co-treated with Folic Acid deficiency] results in increased methylation of YLPM1 gene (PMID 20938992)
- [Methionine deficiency co-treated with Choline deficiency co-treated with Folic Acid deficiency] results in increased expression of YPEL1 mRNA (PMID 20938992)
- [Methionine deficiency co-treated with Choline deficiency co-treated with Folic Acid deficiency] results in increased expression of YPEL4 mRNA (PMID 20938992)
- [Methionine deficiency co-treated with Choline deficiency co-treated with Folic Acid deficiency] results in decreased methylation of YY1 gene (PMID 20938992)
- [Methionine deficiency co-treated with Choline deficiency co-treated with Folic Acid deficiency] results in decreased methylation of ZBTB14 gene (PMID 20938992)
- [Methionine deficiency co-treated with Choline deficiency co-treated with Folic Acid deficiency] results in increased methylation of ZBTB16 gene (PMID 20938992)
- [Methionine deficiency co-treated with Choline deficiency co-treated with Folic Acid deficiency] results in decreased expression of ZBTB20 mRNA (PMID 20938992)
- [Methionine deficiency co-treated with Choline deficiency co-treated with Folic Acid deficiency] results in decreased methylation of ZBTB26 gene (PMID 20938992)
- [Methionine deficiency co-treated with Choline deficiency co-treated with Folic Acid deficiency] results in decreased methylation of ZBTB34 gene (PMID 20938992)
- [Methionine deficiency co-treated with Choline deficiency co-treated with Folic Acid deficiency] results in decreased expression of ZBTB40 mRNA (PMID 20938992)
- [Methionine deficiency co-treated with Choline deficiency co-treated with Folic Acid deficiency] results in increased expression of ZBTB45 mRNA (PMID 20938992)
- [Methionine deficiency co-treated with Choline deficiency co-treated with Folic Acid deficiency] results in increased expression of ZBTB8B mRNA (PMID 20938992)
- [Methionine deficiency co-treated with Choline deficiency co-treated with Folic Acid deficiency] results in increased expression of ZC3H12A mRNA (PMID 20938992)
- [Methionine deficiency co-treated with Choline deficiency co-treated with Folic Acid deficiency] results in increased methylation of ZC3H12B gene (PMID 20938992)
- [Methionine deficiency co-treated with Choline deficiency co-treated with Folic Acid deficiency] results in increased methylation of ZC3H8 gene (PMID 20938992)
